Equation: N-terminal L-threonyl-[protein] + acetyl-CoA = N-terminal N(alpha)-acetyl-L-threonyl-[protein] + CoA + H(+)
Left side:
- N-terminal L-threonyl-[protein]: GENERIC:12709; reactive part N-terminal L-threonine residue (CHEBI:64739)
- acetyl-CoA [acetyl-CoA(4−)]: CHEBI:57288; formula C23H34N7O17P3S, charge -4; SMILES CC(=O)SCCNC(=O)CCNC(=O)[C@H](O)C(C)(C)COP(=O)([O-])OP(=O)([O-])OC[C@H]1O[C@@H](n2cnc3c(N)ncnc32)[C@H](O)[C@@H]1OP(=O)([O-])[O-]
Right side:
- N-terminal N(alpha)-acetyl-L-threonyl-[protein]: GENERIC:12710; reactive part N-terminal N(alpha)-acetyl-L-threonine residue (CHEBI:133375)
- CoA [coenzyme A(4−)]: CHEBI:57287; formula C21H32N7O16P3S, charge -4; SMILES CC(C)(COP(=O)([O-])OP(=O)([O-])OC[C@H]1O[C@@H](n2cnc3c(N)ncnc32)[C@H](O)[C@@H]1OP(=O)([O-])[O-])[C@@H](O)C(=O)NCCC(=O)NCCS
- H(+) [hydron]: CHEBI:15378; formula H, charge 1; SMILES [H+]
Reaction SMILES (left to right): *C(=O)[C@@H]([NH3+])[C@@H](C)O.CC(=O)SCCNC(=O)CCNC(=O)[C@H](O)C(C)(C)COP(=O)([O-])OP(=O)([O-])OC[C@H]1O[C@@H](N2C=NC3=C2N=CN=C3N)[C@H](O)[C@@H]1OP(=O)([O-])[O-]>>*C(=O)[C@@H](NC(C)=O)[C@@H](C)O.CC(C)(COP(=O)([O-])OP(=O)([O-])OC[C@H]1O[C@@H](N2C=NC3=C2N=CN=C3N)[C@H](O)[C@@H]1OP(=O)([O-])[O-])[C@@H](O)C(=O)NCCC(=O)NCCS.[H+]
Status: approved, chemically balanced.
Specific form of: an N-terminal L-alpha-aminoacyl-[protein] + acetyl-CoA = N-terminal N(alpha)-acetyl-L-alpha-aminoacyl-[protein] + CoA + H(+) (RHEA:21028)

Enzymes curated in Swiss-Prot (17 proteins, 9 organisms):
- Arabidopsis thaliana (Mouse-ear cress): NSI (Q7X9V3; experimental; PMID:32633465); GNAT6 (Q8GUT5; experimental; PMID:32633465); GNAT7 (Q94AC8; experimental; PMID:32633465); GNAT10 (Q9C7G6; experimental; PMID:32633465); NAA10 (Q9FKI4; experimental; PMID:25966763); GNAT5 (Q9LR91; experimental; PMID:32633465); GNAT4 (Q9ZV08; experimental; PMID:25951519, PMID:32633465)
- Homo sapiens (Human): NAA10 (P41227; experimental; PMID:15496142, PMID:19420222, PMID:25489052); NAA11 (Q9BSU3; by similarity)
- Mycobacterium tuberculosis (strain ATCC 25618 / H37Rv): rimI (I6YG32; experimental; PMID:27353550)
- Saccharomyces cerevisiae (strain ATCC 204508 / S288c) (Baker's yeast): ARD1 (P07347; experimental; PMID:1600941, PMID:2551674)
- Bos taurus (Bovine): NAA10 (Q2KI14; by similarity)
- Caenorhabditis elegans: daf-31 (O61219; by similarity)
- Mus musculus (Mouse): Naa11 (Q3UX61; by similarity); Naa10 (Q9QY36; by similarity)
- Rattus norvegicus (Rat): Naa11 (Q4V8K3; by similarity)
- Schizosaccharomyces pombe (strain 972 / ATCC 24843) (Fission yeast): ard1 (Q9UTI3; by similarity)

Literature: PMID:25951519, PMID:12888564, PMID:1600941, PMID:32633465, PMID:25966763, PMID:14517307, PMID:25987439, PMID:15496142, PMID:2551674, PMID:27353550

Enzyme classification: EC 2.3.1.255, N-terminal amino-acid N(alpha)-acetyltransferase NatA
Gene Ontology function: GO:0004596 protein-N-terminal amino-acid acetyltransferase activity
Cross-references: MetaCyc RXN-17864
Rhea entry RHEA:50516.
